Automatic matches of the figure's words to Homo sapiens gene names (unchecked): EBP, TSC2, EIF4E, SKI, SYK, BCR, CD19, PCLO, CYC1, CD37, RBL2, PTEN, BAD, RXRA, MYB

Caption: PI3K-AKT signaling pathway network diagram
Paper: Isorhamnetin inhibits cholangiocarcinoma proliferation and metastasis via PI3K/AKT signaling pathway. Zhiguo Tan, et al. Discov Oncol. 2025 Dec;16(NA). PMC11972266, F2
Pathway figure: Isorhamnetin inhibits cholangiocarcinoma proliferation and metastasis via PI3K/AKT signaling pathway
